Kinase: BRD4 (bromodomain containing 4)
Species: Homo sapiens
Database: PhosphoSitePlus kinase-substrate dataset
Notation: residue and position, then seven residues on each side, with modifiable residues in lower case

Substrates (1):
- POLR2A (RNA polymerase II subunit A): S1616 TPQSPSysPtsPsYS in RNA_pol_Rpb1_R (in vivo and in vitro)
